MNXR203246: reaction in the MetaNetX namespace

Reaction: acetyl-CoA (MNXM1104266) + sartorypyrone D (MNXM1383678) = sartorypyrone A (MNXM1386055) + CoA (MNXM727276)
Mass and charge balanced.
Compounds:
- acetyl-CoA (MNXM1104266; chebi:57288), C23H34N7O17P3S, charge -4, SMILES CC(=O)SCCNC(=O)CCNC(=O)[C@H](O)C(C)(C)COP(=O)([O-])OP(=O)([O-])OC[C@H]1O[C@@H](N2C=NC3=C2N=CN=C3N)[C@H](O)[C@@H]1OP(=O)([O-])[O-]
- sartorypyrone D (MNXM1383678; chebi:201384), C26H38O4, charge 0, SMILES C=C1CC[C@H](O)C(C)(C)[C@@H]1CC/C(C)=C/CC/C(C)=C/CC1=C(O)C=C(C)OC1=O
- sartorypyrone A (MNXM1386055; chebi:203993), C28H40O5, charge 0, SMILES C=C1CC[C@H](OC(C)=O)C(C)(C)[C@@H]1CC/C(C)=C/CC/C(C)=C/CC1=C(O)C=C(C)OC1=O
- CoA (MNXM727276; chebi:57287), C21H32N7O16P3S, charge -4, SMILES CC(C)(COP(=O)([O-])OP(=O)([O-])OC[C@H]1O[C@@H](N2C=NC3=C2N=CN=C3N)[C@H](O)[C@@H]1OP(=O)([O-])[O-])[C@@H](O)C(=O)NCCC(=O)NCCS

The same reaction in each source database:
- Rhea 80883: sartorypyrone D + acetyl-CoA = sartorypyrone A + CoA
